Reaction catalysed:
- (S)-2-hydroxypropylphosphonate + H2O2 = (1R,2S)-epoxypropylphosphonate + 2 H2O
Rhea reactions: (S)-2-hydroxypropylphosphonate + H2O2 = (1R,2S)-epoxypropylphosphonate + 2 H2O (RHEA:10808)
Cofactors recorded on its proteins: Fe(2+) (2)
Pathways recorded on its proteins:
- Antibiotic biosynthesis; fosfomycin biosynthesis (2)

Swiss-Prot proteins (2 in 2 organisms):
- Pseudomonas syringae: hppE (Q9JN69)
- Streptomyces wedmorensis: hppE (Q56185)

This is EC 1.11.1.23, (S)-2-hydroxypropylphosphonic acid epoxidase.
Other names: (S)-2-hydroxypropylphosphonate epoxidase; 2-hydroxypropylphosphonic acid epoxidase; HPP epoxidase
Class: Oxidoreductases (EC 1.-.-.-) > Acting on a peroxide as acceptor (EC 1.11.-.-) > Peroxidases (EC 1.11.1.-)
Comments:
- This is the last enzyme in the biosynthetic pathway of fosfomycin, a broad-spectrum antibiotic produced by certain Streptomyces species.
- Contains non heme iron that forms a iron(IV)-oxo (ferryl) complex with hydrogen peroxide, which functions as a proton abstractor from the substrate.
- Formerly EC 1.14.19.7.
